AKAIN1 (Homo sapiens): relations recorded in Comparative Toxicogenomics Database

AKAIN1 is affected by aflatoxin B1 [PMID 27153756]; benzo[a]pyrene [PMID 27901495, 32234424]; methotrexate [PMID 24449571]; valproic acid [PMID 25979313]; vorinostat [PMID 27188386].